A compound

Properties:
* Formula: C18H13ClN2O2S
* Exact mass: 356.0386
* Mol weight: 356.83

Pathways:
* Anxiolytics (map07030)

The compound described above: Y 23684
KEGG compound C14838
Also called: 2-(4-Chlorophenyl)-5,6-dihydro-[1]benzothepino[5,4-c]pyridazin-3(2H)-one-7-oxide

Cross-references:
* CAS: 118288-67-8
* PubChem: 17395836
* NIKKAJI: J386.851F
